Reaction: NAD+ + 7-alpha,27-Dihydroxycholesterol <-> NADH + H+ + 7alpha,27-Dihydroxycholest-4-en-3-one (SABIO-RK)

Sus scrofa: steroid Delta-isomerase (EC 1.1.1.145 5.3.3.1), HSD3B (Q9N119). Source: Purification of a 3beta-hydroxy-delta5-C27-steroid dehydrogenase from pig liver microsomes active in major and alternative pathways of bile acid biosynthesis (PMID 8702847).
  NAD+ + 7-alpha,27-Dihydroxycholesterol => NADH + 7alpha,27-Dihydroxycholest-4-en-3-one + H+; tissue liver; rate law Michaelis-Menten; pH 7.4, 37 °C; concentration(unknown compound) 2.5e-05 mg/ml, concentration(7-alpha,27-Dihydroxycholesterol) 0 to 1e-06 M, concentration(NAD+) 0.0015 M, Km(7-alpha,27-Dihydroxycholesterol) 3.2e-07 M, Vmax 1.397e-05 mol s^-1 g^-1